Drug: Bavisant (USAN/INN)
KEGG drug D09870

## Properties
  Formula: C19H27N3O2
  Exact mass: 329.2103
  Mol weight: 329.44

## Efficacy
  Nootropic, H3 receptor antagonist

## Targets
  HRH3

## Classification
  Target-based classification of drugs > G Protein-coupled receptors > Rhodopsin family > Histamine > HRH3

## Comment
  Treatment of disorders of cognition and wakefulness
  Chemical structure group: DG02043

## Cross-references
  CAS: 929622-08-2
  PubChem: 135626625
  LigandBox: D09870
